Adgra3 (MGI:MGI:1917943)
Organism: Mus musculus
Type: Gene Ontology causal activity model

Other statements:
- Adgra3 (located in external side of plasma membrane (part of testis; part of stromal cell)) [PMID 17882221]